# NFE2 (nuclear factor, erythroid 2)

Organism: Homo sapiens
Source: TRRUST v2
Content: regulatory links found by sentence-based text mining and checked by hand

Targets, direction not stated (4):
- HBE1 (hemoglobin subunit epsilon 1): PMID 8423810
- GSS (glutathione synthetase): PMID 15890065
- GCLC (glutamate-cysteine ligase catalytic subunit): PMID 16054171
- TBXA2R (thromboxane A2 receptor): PMID 18698092
